Curated chemical-gene interactions, Comparative Toxicogenomics Database
Organism: Homo sapiens

The compound results in decreased phosphorylation of protein:
- CREB1, FOS, MAPK1, MAPK3 (PMID 31790661)

The compound results in decreased expression of mRNA:
- MMP1, MMP2, MMP9 (PMID 31790661)

The compound results in decreased activity of protein:
- MMP2, MMP9 (PMID 31790661)
- PTPN1 (PMID 36933777)

The compound affects the expression of mRNA:
- RECK (PMID 31790661)

Interactions in context:
- the compound inhibits the reaction [[Fructose co-treated with Glucose] results in increased glycation of ALB protein] (PMID 36933777)
- Hydrogen Peroxide inhibits the reaction [the compound results in decreased expression of MMP1 mRNA] (PMID 31790661)
- the compound results in decreased activity of and results in decreased secretion of MMP1 protein (PMID 31790661)

Effects on cell and tissue processes:
- the compound results in decreased cell chemotaxis, in A549 Cells (PMID 31790661)
- the compound results in decreased cell chemotaxis, in Lung, Cell Line, Tumor (PMID 31790661)
- the compound results in decreased cellular metabolic process, in A549 Cells (PMID 31790661)
- the compound results in decreased cellular metabolic process, in Keratinocytes, Cell Line (PMID 31790661)
- the compound results in decreased cellular metabolic process, in Lung, Cell Line, Tumor (PMID 31790661)
- the compound results in decreased reactive oxygen species biosynthetic process, in Keratinocytes, Cell Line (PMID 31790661)

Compound: ursonic acid (MeSH C000657350)
